MRPS12 (mitochondrial ribosomal protein S12)
Signalling relations curated in SPIKE. Organism: Homo sapiens.

Interacts with: RIF1 (Y2H) [PMID 17145710]; SPINK7 (Y2H) [PMID 17145710]; CRMP1 (IP) [PMID 16169070]; UNC119 (IP) [PMID 16169070]; LRIF1 (Y2H) [PMID 16169070]; ERG28 (IP) [PMID 16169070]